Metap2 (MGI:MGI:1929701)
Organism: Mus musculus
Type: Gene Ontology causal activity model

Annotated activities:
- Metap2 has protein binding; input Mapk1 [physical interaction: PMID 15544353]
- Metap2 has protein binding; input Mapk3 [physical interaction: PMID 15544353]
- Metap2 has protein binding; input Eif2s1 [physical interaction: PMID 15544353]